Pathway figure: Oncogenic miRNAs involved in the apoptotic pathway
Paper: Oncogenic MicroRNAs: Key Players in Malignant Transformation. Tania Frixa, et al. Cancers (Basel). 2015 Dec;7(4):2466-2485. PMC4695904, Figure 2
Possible Homo sapiens genes, matched automatically to the figure's text: PTEN, BMF, BAX, CIT

Caption: Oncogenic miRNAs involved in the apoptotic pathway. Anti-apoptotic miRNAs exert their function in both extrinsic and intrinsic apoptotic pathways by regulating pro-apoptotic mRNAs including caspases. Caspase 3-7-9 are downregulated by miR-106b-25 cluster, miR let-7, miR-582-5p and miR-363. TRAIL ligand, involved in extrinsic pathway is downregulated by miR-22 and miR-222. Also PTEN, that promotes the formation of the Death-Inducing Signaling Complex Apoptosis, is regulated by several miRs. BCL-2 family members such as PUMA, BMF, BAX and BAK members, involved in intrinsic pathway, are downregulated by many anti-apoptotic miRNAs, which lead to resistance to apoptosis. FADD (Fas-Associated protein with Death Domain); TRAIL (TNF-Related Apoptosis-Inducing Ligand); DISC (Death-Inducing Signaling Complex); PTEN (Phosphatase and Tensin homolog); BMF (Bcl2 Modifying Factor); PUMA (BCL2 binding component 3); BIM (BCL2-like 11); BAX (BCL2-Associated X protein); BAK (BCL2-Antagonist/Killer 1).
